Regulated entity: RAGAD
Type: complex
Organism: Homo sapiens
Identifier: SIGNOR-C114
Members: RRAGA, RRAGD

Curated causal relations that act on it:
1. RRAGA (Ras-related GTP-binding protein A) is a component of RAGAD (complex).
  Evidence (PMID 20381137; Homo sapiens): Mammals express four Rag proteins—RagA, RagB, RagC, and RagD—that form heterodimers consisting of RagA or RagB with RagC or RagD. RagA and RagB, like RagC and RagD, are highly similar to each other and are functionally redundant
2. RRAGD (Ras-related GTP-binding protein D) is a component of RAGAD (complex).
  Evidence (PMID 20381137; Homo sapiens): Mammals express four Rag proteins—RagA, RagB, RagC, and RagD—that form heterodimers consisting of RagA or RagB with RagC or RagD. RagA and RagB, like RagC and RagD, are highly similar to each other and are functionally redundant